PI3K/AKT/mTOR pathway activation and targeted therapies
Neoadjuvant Treatment for Triple Negative Breast Cancer: Recent Progresses and Challenges. Jin Sun Lee, et al. Cancers (Basel). 2020 Jun;12(6):1404. PMC7352772, F1

Mechanisms of PI3K/AKT/mTOR pathway activation and targeted therapies. Activating mutations in the α catalytic domain of PI3K and/or PTEN mutation lead to pathway activation. PI3K signaling pathway linking RTK signaling leads to downstream activation of PI3K/AKT/mTOR, promoting cell proliferation and survival. RTK receptor tyrosine kinase, PI3K phosphatidylinositol-3-kinase, PTEN phosphatase and tensin homolog, AKT Protein Kinase B, mTORC mechanistic target of rapamycin complex.
